GNAI1
Type: protein
Organism: Homo sapiens
Identifier: P63096
Protein name: Guanine nucleotide-binding protein G(i) subunit alpha-1

Targets:
GNAI1 down-regulates 3',5'-cyclic AMP (small molecule) (indirect). PMID 23994464
GNAI1 down-regulates Cell_invasion (phenotype). PMID 23691483
GNAI1 down-regulates Cell_migration (phenotype). PMID 23691483
GNAI1 down-regulates Metastasis (phenotype). PMID 23691483
GNAI1 down-regulates Microtubule_polimerization (phenotype) (indirect). PMID 10224115
GNAI1 up-regulates the activity of CDC42 by binding. PMID 11099498
GNAI1 up-regulates the activity of HCK by binding. PMID 11007482
GNAI1 up-regulates the activity of RAC1 by binding. PMID 11099498
GNAI1 up-regulates the activity of SRC by binding. PMID 11007482
GNAI1 up-regulates the activity of TNFAIP8 by binding. PMID 20607800
GNAI1 up-regulates the activity of Tubulin (protein family) by binding. PMID 10224115
GNAI1 down-regulates the activity of ADCY1 by binding. PMID 19703466, PMID 15922020
GNAI1 down-regulates the activity of ADCY5 by binding. PMID 8119955
GNAI1 down-regulates the activity of ADCY6 by binding. PMID 8119955
GNAI1 down-regulates the activity of Adenylate_cyclase (protein family) by binding. PMID 15922020
GNAI1 down-regulates PLD2 by binding. PMID 9148895